Organism: Homo sapiens

Complexes listed under this subunit:
1. MX1 x2, [this subunit] x4 [PDB; PDB:3zys]
2. [this subunit] x2 [PDB; PDB:8t0r, PDB:2dyn, PDB:6dlv, PDB:2x2f, PDB:4uud, PDB:8sz8, PDB:7ax3, PDB:1dyn]

Subunit: DNM1